N-palmitoylglycoproteins (cpd27617) in ModelSEED biochemistry

formula C22H43N2O2R2, charge 1; SMILES *[NH2+][C@@H](CCCCNC(=O)CCCCCCCCCCCCCCC)C(*)=O

Synonyms: N(6)-hexadecanoyl-L-lysine residue; N(6)-palmitoyl-L-lysine residue; N(epsilon)-hexadecanoyl-L-lysine residue; N(epsilon)-palmitoyl-L-lysine residue; a [protein]-N-palmitoyl-L-lysine

MetaCyc N-palmitoylglycoproteins; ChEBI 138936

Formed in:
- Palmitoyl-CoA + Glycoproteins <=> H2O + CoA + N-palmitoylglycoproteins (rxn19865, EC 2.3.1.96)
- Palmitoyl-CoA + BCCP-monomers <=> CoA + H+ + N-palmitoylglycoproteins (rxn45585)
- Palmitoyl-CoA + Protein-L-lysine <=> CoA + H+ + N-palmitoylglycoproteins (rxn60198)